A compound

Properties
Formula: C27H24O18
Exact mass: 636.0963
Mol weight: 636.47

The compound described above: 1-O,2-O,6-O-Trigalloyl-beta-D-glucose
KEGG compound C04360
Also called: 1,2,6-Trigalloylglucose

Cross-references
CAS: 79886-49-0
PubChem: 7006
ChEBI: 27395
KNApSAcK: C00035453
J-GLOBAL: J303.465H
